Reaction: O2 + 2-Oxoglutarate + L-Hyoscyamine <-> CO2 + Succinate + (6S)-Hydroxyhyoscyamine (SABIO-RK)

Anisodus tanguticus: hyoscyamine (6S)-dioxygenase (EC 1.14.11.11).
  2-Oxoglutarate + L-Hyoscyamine + O2 => CO2 + (6S)-Hydroxyhyoscyamine + Succinate; rate law Michaelis-Menten; recombinant; pH 7.4, 30 °C; Vmax 1.11e-05 ± 5e-07 katal g^-1, concentration(unknown compound) 0.005 to 0.0125 mg/ml, concentration(L-Hyoscyamine) 5e-06 to 0.0001 M, Km(L-Hyoscyamine) 1.51e-05 ± 3e-07 M, concentration(2-Oxoglutarate) 0.001 M
Hyoscyamus niger: hyoscyamine (6S)-dioxygenase (EC 1.14.11.11), H6H (P24397). Source: Engineering tropane biosynthetic pathway in Hyoscyamus niger hairy root cultures (PMID 15084741).
  O2 + 2-Oxoglutarate + L-Hyoscyamine => CO2 + Succinate + (6S)-Hydroxyhyoscyamine
  O2 + L-Hyoscyamine + 2-Oxoglutarate => CO2 + Succinate + (6S)-Hydroxyhyoscyamine; tissue root
Hyoscyamus niger: hyoscyamine (6S)-dioxygenase (EC 1.14.11.11), H6H (P24397). Source: Hyoscyamine 6beta-hydroxylase, a 2-oxoglutarate-dependent dioxygenase, in alkaloid-producing root cultures (PMID 16664866).
  O2 + L-Hyoscyamine + 2-Oxoglutarate => CO2 + Succinate + (6S)-Hydroxyhyoscyamine; tissue root; activated by L-Ascorbate; cofactor Fe2+; rate law Michaelis-Menten; pH 7.5, 25 °C; concentration(unknown compound) 0.2 to 0.5 mg/ml, concentration(Fe2+) 0.0004 M, concentration(L-Ascorbate) 0.004 M, Km(L-Hyoscyamine) 1.7e-05 M, concentration(L-Hyoscyamine) 0 to 0.0002 M, concentration(2-Oxoglutarate) 0.001 M
  2-Oxoglutarate + L-Hyoscyamine + O2 => CO2 + Succinate + (6S)-Hydroxyhyoscyamine; tissue root; activated by L-Ascorbate; cofactor Fe2+; rate law Michaelis-Menten; pH 7.5, 25 °C; concentration(2-Oxoglutarate) 0 to 0.001 M, concentration(unknown compound) 0.2 to 0.5 mg/ml, concentration(L-Ascorbate) 0.004 M, concentration(Fe2+) 0.0004 M, concentration(L-Hyoscyamine) 0.0002 M, Km(2-Oxoglutarate) 5.7e-05 M
  2-Oxoglutarate + O2 + L-Hyoscyamine => CO2 + (6S)-Hydroxyhyoscyamine + Succinate; tissue root; activated by L-Ascorbate; cofactor Fe2+; rate law Michaelis-Menten; pH 7.5, 25 °C; concentration(unknown compound) 0.2 to 0.5 mg/ml, concentration(L-Hyoscyamine) 0.0002 M, concentration(2-Oxoglutarate) 0.001 M, Km(Fe2+) 9e-06 M, concentration(L-Ascorbate) 0.004 M, concentration(Fe2+) 0 to 0.0004 M
Hyoscyamus niger: hyoscyamine (6S)-dioxygenase (EC 1.14.11.11), H6H (P24397). Source: Purification and characterization of hyoscyamine 6 beta-hydroxylase from root cultures of Hyoscyamus niger L. Hydroxylase and epoxidase activities in the enzyme preparation (PMID 3569262).
  2-Oxoglutarate + L-Hyoscyamine + O2 => (6S)-Hydroxyhyoscyamine + CO2 + Succinate; tissue root; activated by Catalase, L-Ascorbate; cofactor Fe2+; pH 7.8, 30 °C; concentration(L-Ascorbate) 0.004 M, Vmax 3.28e-06 katal g^-1, Km(L-Hyoscyamine) 3.5e-05 M, concentration(2-Oxoglutarate) 2.5e-05 to 0.001 M, concentration(L-Hyoscyamine) 1e-05 to 0.0002 M, Km(2-Oxoglutarate) 4.3e-05 M, concentration(unknown compound) 2.4 mg/ml, concentration(Fe2+) 0.0004 M, concentration(Catalase) 2 mg/ml
  L-Hyoscyamine + O2 + 2-Oxoglutarate => Succinate + CO2 + (6S)-Hydroxyhyoscyamine; tissue root; activated by L-Ascorbate, Catalase; inhibited by Pyridine 2,4-dicarboxylate; cofactor Fe2+; rate law Competitive inhibition; pH 7.8, 30 °C; concentration(Catalase) 2 mg/ml, concentration(L-Ascorbate) 0.004 M, Ki(Pyridine 2,4-dicarboxylate) 9e-06 M, concentration(unknown compound) 2.4 mg/ml, concentration(Pyridine 2,4-dicarboxylate) 0 to 0.0002 M, concentration(L-Hyoscyamine) 0.0002 M, concentration(2-Oxoglutarate) 2.5e-05 to 0.0005 M, concentration(Fe2+) 0.0004 M
  O2 + L-Hyoscyamine + 2-Oxoglutarate => (6S)-Hydroxyhyoscyamine + CO2 + Succinate; tissue root; activated by Catalase, L-Ascorbate; inhibited by 3,4-Dihydroxybenzoate; cofactor Fe2+; rate law Competitive inhibition; pH 7.8, 30 °C; concentration(L-Hyoscyamine) 0.0002 M, concentration(unknown compound) 2.4 mg/ml, concentration(3,4-Dihydroxybenzoate) 0 to 0.0002 M, concentration(L-Ascorbate) 0.004 M, concentration(Catalase) 2 mg/ml, concentration(2-Oxoglutarate) 2.5e-05 to 0.0005 M, Ki(3,4-Dihydroxybenzoate) 9e-05 M, concentration(Fe2+) 0.0004 M